MNXR186407: reaction in the MetaNetX namespace

Reaction: UDP + H(+) + Aryl-beta-D-Glucosides = UDP-alpha-D-glucose + a phenol
Mass and charge balanced.
Compounds:
- UDP (MNXM1102128; chebi:58223), C9H11N2O12P2, charge -3, SMILES O=C1C=CN([C@@H]2O[C@H](COP(=O)([O-])OP(=O)([O-])[O-])[C@@H](O)[C@H]2O)C(=O)N1
- H(+) (MNXM1; mnx:PROTON), H, charge 1, SMILES [H+]
- Aryl-beta-D-Glucosides (MNXM731291; seedM:cpd22403), C12H11O6*5, charge 0, SMILES [*]C1=C([*])C([*])=C(O[C@@H]2O[C@H](CO)[C@@H](O)[C@@H](O)[C@H]2O)C([*])=C1[*]
- UDP-alpha-D-glucose (MNXM1364019; chebi:58885), C15H22N2O17P2, charge -2, SMILES O=C1C=CN([C@@H]2O[C@H](COP(=O)([O-])OP(=O)([O-])O[C@H]3O[C@H](CO)[C@@H](O)[C@H](O)[C@H]3O)[C@@H](O)[C@H]2O)C(=O)N1
- a phenol (MNXM96902; chebi:33853), C6HO*5, charge 0, SMILES [*]C1=C([*])C([*])=C(O)C([*])=C1[*]

The same reaction in each source database:
- ModelSEED rxn45627: UDP-glucose + Phenols = UDP + Aryl-beta-D-Glucosides
